Automatic matches of the figure's words to Homo sapiens gene names (unchecked): CALCA, S100A12, ADCYAP1, MZB1, PDE3A, PDE3B, APRT, MFAP1, ATP8A2, FCF1, CAMP

Caption: Proposed Mechanisms and Sites of Action of Cilostazol-Induced Migraine-Like Headache in Persons with PPTH. The illustration delineates a hypothesized mechanism and site of action whereby diverse pharmacological triggers contribute to the genesis of migraine-like headache in people with persistent post-traumatic headache (PPTH). In this proposed model, the neuropeptides calcitonin gene-related peptide (CGRP) and pituitary adenylate cyclase-activating polypeptide (PACAP-38) engage with their respective G protein-coupled receptors situated on vascular smooth muscle cells within the walls of meningeal arteries. Both peptides instigate adenylate cyclase (AC) activation via their transmembrane receptors, leading to an augmented intracellular cyclic adenosine monophosphate (cAMP) production. Cilostazol, a selective inhibitor of phosphodiesterase type 3 (PDE-3), impedes cAMP breakdown, resulting in its accumulation. The cAMP signaling pathway is postulated to activate and open ATP-sensitive potassium channels (KATP) and large conductance calcium-activated potassium channels (BKCa) channels. These subsequent events lead to potassium efflux, accompanied by the vasodilation of meningeal arteries. Modified from Al-Khazali et al., 2023.[19, 23]
Paper: Effects of PDE-3 inhibition in persistent post-traumatic headache: evidence of cAMP-dependent signaling. Haidar M. Al-Khazali, et al. J Headache Pain. 2024;25(1). PMC11022386, F4
Pathway figure: Proposed Mechanisms and Sites of Action of Cilostazol-Induced Migraine-Like Headache in Persons with PPTH
